MNXR188391: Mevalonate kinase gtp

Reaction: GDP + H(+) + (R)-5-phosphomevalonate = GTP + (R)-mevalonate
Mass and charge balanced.
EC numbers: 2.7.1.36 (mevalonate kinase)

The same reaction in each source database:
- BiGG MEVK3 (Mevalonate kinase gtp): GDP C10H12N5O11P2 + H+ + R  5 Phosphomevalonate C6H10O7P = GTP C10H12N5O14P3 + R  Mevalonate C6H11O4
- ModelSEED rxn09615 (Mevalonate kinase; ERG12_3; mevalonate kinase (gtp)): GTP + Mevalonic acid = GDP + H+ + 5-phosphomevalonate
